Methoxyflurane Drug Metabolism Action Pathway (PW145125)

Organism: Homo sapiens
Category: Drug Action

Compounds and other labels in the diagram
Methoxyflurane